Lipid Peroxidation leads to General Apoptosis
Key event relationship 1731, AOP-Wiki
Upstream event: Lipid Peroxidation
Downstream event: General Apoptosis

Part of:
- CYP2E1 activation and formation of protein adducts leading to neurodegeneration (AOP 260)

Description:
Lipid peroxidation can induce apoptosis due to two different toxic effects. First of all lipids are responsible for maintaining the integrity of cellular membranes. Due to peroxidation of the lipids in the cellular membrane they lose their composition, structure and dynamics of lipid membranes. Various functions are lost, there is an increase of membrane rigidity, decrease activity of membrane-bound enzymes and altered permeability. Secondly there is the formation of highly reactive compounds such as lipid peroxides (MDA, HNE). These lipid peroxides can generate more ROS or can crosslink with important proteins in the cell. Several apoptosis pathways are started due to increased levels of ROS and HNE. p53 is induced and phosphorylated by HNE, as well as inducement of death receptor Fas (CD95). Also due to lipid peroxidation an energetic disturbance is reached, since the protein pumps lost their function. This can lead to neuronal cell death.

Biological plausibility:
It is biological plausible that lipid peroxidation can lead to apoptosis of cells.

Empirical evidence:
There are two mechanisms of apoptosis induced by HNE (main product of lipid peroxidation), which are the extrinsic and the intrinsic pathway. Extrinsic pathway is triggered by the binding of tumour necrosis factor (TNF) to their death receptors (DR) on the cell surface. HNE can induce extrinsic apoptosis in two different ways, but is mainly activated by Fas aggregation by to HNE adduct formation on the cysteins of the Fas. The promotion of Fas/CD95 DR expression, which belong to the TNF-α family, is induced by HNE. Li et al. showed that a higher concentration in HLE B-3 cells leads to a higher expression of Fas. Furthermore knockout GSTA4 mouse, GSTA4 is an antioxidant for HNE, showed a higher expression of Fas since HNE concentration increased. These studies were performed in different organ tissues of mice. After activation and expression of Fas a pathway is started towards apoptosis by ASK1, JNK an Jun proteins. Jun stimulates the intrinsic apoptotic pathway and stimulate AP-1, pro apoptotic genes, expression after phosphorylation. Sharma et al. showed that an increased HNE concentration leads to a higher expression of ASK1 and JNK. When Fas was inhibited apoptosis was stopped. On the other hand HNE can stimulate a negative feedback loop against apoptosis by stimulating the expression of Daxx, which has a negative effect on ASK1-JNK.
In the intrinsic pathway HNE can affect mitochondrial injury, leading to an increased level of Ca2+. This induces apoptotic signals as well as cytochrome c which is released from the mitochondria (known as mitochondrial outer membrane permeabilization (MOMP). Also the redox status of mitochondria can be affected by HNE, leading to mitochondrial crisis and activation of caspases. Liu et al. showed that HNE treatment in Jurkat cells induced caspase 8,3 and 9 activity. Caspase 9 is part of the intrinsic apoptotic pathway. HNE can also cause DNA damage since HNE is genotoxic, which induces activation of p53 in combination with oxidative stress. p53 also interacts with the intrinsic apoptotic pathway.
In two more recent studies a more direct link is shown between lipid peroxidation and cell death. With the use of Deuterated Polyunsaturated Fatty Acid (D-PUFA) treatment, which are deuterium-reinforced polyunsaturated fatty acids and are more sensitive against ROS, a significantly decrease in cell death was shown with toxicant inducement. Also a decrease was shown in lipid peroxidation products. D-PUFA works as an inhibitor against lipid peroxidation.

Uncertainties and inconsistencies:
Apoptosis is a mechanism of cell death which occurs during lipid peroxidation. Since cell death is a general term used other mechanisms could also play a role. When enormous levels of ROS and HNE are generated even necrosis can occur. Another form is apoptosis is ferroptosis, which is also linked with lipid peroxidation. Also the defence mechanisms of cells against HNE are not described, which should be taken into account.

References:
Ayala, A., Muñoz, M. F. & Argüelles, S. Lipid peroxidation: Production, metabolism, and signaling mechanisms of malondialdehyde and 4-hydroxy-2-nonenal. Oxidative Medicine and Cellular Longevity 2014, (2014).
Sultana, R., Perluigi, M. & Butterfield, D. A. Lipid peroxidation triggers neurodegeneration: A redox proteomics view into the Alzheimer disease brain. Free Radical Biology and Medicine 62, 157–169 (2013).
Gaschler, M. M. & Stockwell, B. R. Lipid peroxidation in cell death. Biochemical and Biophysical Research Communications 482, 419–425 (2017).
Dalleau, S., Baradat, M., Guéraud, F. & Huc, L. Cell death and diseases related to oxidative stress: 4-hydroxynonenal (HNE) in the balance. Cell Death Differ. 20, 1615–30 (2013).
Li, J. et al. Regulation of CD95 (Fas) expression and Fas-mediated apoptotic signaling in HLE B-3 cells by 4-hydroxynonenal. Biochemistry 45, 12253–12264 (2006).
Engle, M. R. et al. Physiological role of mGSTA4-4, a glutathione S-transferase metabolizing 4-hydroxynonenal: Generation and analysis of mGsta4 null mouse. Toxicol. Appl. Pharmacol. 194, 296–308 (2004).
Sharma, R. et al. 4-Hydroxynonenal self-limits Fas-mediated DISC-independent apoptosis by promoting export of Daxx from the nucleus to the cytosol and its binding to Fas. Biochemistry 47, 143–156 (2008).
Salomoni, P. & Khelifi, A. F. Daxx: Death or survival protein? Trends in Cell Biology 16, 97–104 (2006).
Liu, W., Porter, N. A., Schneider, C., Brash, A. R. & Yin, H. Formation of 4-hydroxynonenal from cardiolipin oxidation: Intramolecular peroxyl radical addition and decomposition. Free Radic. Biol. Med. 50, 166–178 (2011).
Moreira, P. I. et al. Mitochondria: A therapeutic target in neurodegeneration. Biochimica et Biophysica Acta - Molecular Basis of Disease 1802, 212–220 (2010).
Liu, W. et al. 4-Hydroxynonenal Induces a Cellular Redox Status-Related Activation of the Caspase Cascade for Apoptotic Cell Death. J. Cell Sci. 113 ( Pt 4, 635–641 (2000).
Knoll, N. et al. Genotoxicity of 4-hydroxy-2-nonenal in human colon tumor cells is associated with cellular levels of glutathione and the modulation of glutathione S-transferase A4 expression by butyrate. Toxicol. Sci. 86, 27–35 (2005).
Angelova, P. R. et al. Lipid peroxidation is essential for ??-synuclein-induced cell death. J. Neurochem. 133, 582–589 (2015).
Elharram, A. et al. Deuterium-reinforced polyunsaturated fatty acids improve cognition in a mouse model of sporadic Alzheimer’s disease. FEBS J. (2017). doi:10.1111/febs.14291